Pdxk (pyridoxal kinase)
Rattus norvegicus, PhosphoSitePlus regulatory sites

Protein type: Cofactor and Vitamin Metabolism - vitamin B6; EC 2.7.1.35; Kinase, other
UniProt: O35331

Modified sites with a known effect (1):
- S285 phosphorylation: AGEGQKPsPAQLELR | domain Phos_pyr_kin | function: enzymatic activity, induced | PMID 35050500
